Glycine N-Methyltransferase Deficiency (SMP0000222, PW000103)

Organism: Homo sapiens
Category: Metabolite Pathway / Disease

Description
Glycine N-methyltransferase deficiency, also called GNMT deficiency, is an autosomal recessive disorder of methionine metabolism caused by a defective glycine N-methyltransferase (GNMT). GNMT catalyzes the conversion of glycine into N-methylglycine (sarcosine) using S-adenosylmethionine (SAM or AdoMet). This disorder is characterized by a large accumulation of methionine in the plasma and transaminases in the serum. Symptoms of the disorder include hepatomegaly.

Steps
1. S-Adenosylmethionine => Carbon dioxide + S-Adenosylmethioninamine; catalyst: S-adenosylmethionine decarboxylase proenzyme (AMD1); EC 4.1.1.50; in Cytosol
2. S-Adenosylmethioninamine + Putrescine => 5'-Methylthioadenosine + Spermidine; catalyst: Spermidine synthase (SRM); EC 2.5.1.16; in Cytosol
3. Phosphate + 5'-Methylthioadenosine => 5-Methylthioribose 1-phosphate + L-Methionine; catalyst: S-methyl-5'-thioadenosine phosphorylase (MTAP); EC 2.4.2.28; in Cytosol
4. L-Methionine + oxidized thioredoxin => Methionine sulfoxide + reduced thioredoxin; catalyst: Methionine-R-sulfoxide reductase B2, mitochondrial (MSRB2); EC 1.8.4.-; in Mitochondrion
5. tRNA(Met) + Adenosine triphosphate + L-Methionine => Adenosine monophosphate + Pyrophosphate + L-Methionyl-tRNA(Met); catalyst: Methionine--tRNA ligase, cytoplasmic (MARS1); EC 6.1.1.10; in Cytosol
6. L-Methionyl-tRNA(Met) + 10-Formyltetrahydrofolate => Tetrahydrofolic acid + N-formylmethionyl-tRNA(fMet); in Cytosol
7. Tetrahydrofolic acid + L-Serine => Glycine + 5,10-Methylene-THF + Water; catalyst: Serine hydroxymethyltransferase, cytosolic (SHMT1); EC 2.1.2.1; in Cytosol
8. S-Adenosylmethionine + Glycine => S-Adenosylhomocysteine + Sarcosine; catalyst: DNA (cytosine-5)-methyltransferase 1 (DNMT1); EC 2.1.1.37; in Nucleus
9. NADH + 5,10-Methylene-THF => NAD + 5-Methyltetrahydrofolic acid; catalyst: Methylenetetrahydrofolate reductase (MTHFR); EC 1.5.1.20; in Cytosol
10. L-Methionine + oxidized thioredoxin => Methionine sulfoxide + reduced thioredoxin; catalyst: Methionine-R-sulfoxide reductase B3 (MSRB3); EC 1.8.4.-; in Mitochondrion
11. Oxygen + L-Methionine + Water => 2-Oxo-4-methylthiobutanoic acid + Ammonia + Hydrogen peroxide; catalyst: L-amino-acid oxidase (IL4I1); EC 1.4.3.2; in Cytosol
12. Adenosine triphosphate + L-Methionine + Water => Phosphate + Pyrophosphate + S-Adenosylmethionine; catalyst: S-adenosylmethionine synthase (MAT2B, MAT2A); EC 2.5.1.6; in Cytosol
13. L-Homoserine + L-Serine => L-Cystathionine + Water; catalyst: Cystathionine beta-synthase (CBS); EC 4.2.1.22; in Cytosol
14. L-Cystathionine => Homocysteine; catalyst: Betaine--homocysteine S-methyltransferase 1 (BHMT); EC 2.1.1.5; in Cytosol
15. L-Serine + Homocysteine => Water + L-Cystathionine; catalyst: Cystathionine beta-synthase (CBS); EC 4.2.1.22; in Cytosol
16. L-Cystathionine + Water => L-Cysteine + 2-Ketobutyric acid; catalyst: Cystathionine gamma-lyase (CTH); EC 4.4.1.1; in Cytosol
17. 5-Methyltetrahydrofolic acid + Homocysteine => Tetrahydrofolic acid + L-Methionine; in Cytosol
18. Choline + Acceptor => Reduced acceptor + Betaine; catalyst: Choline dehydrogenase, mitochondrial (CHDH); EC 1.1.99.1; in Mitochondrion
19. Betaine + Homocysteine => Dimethylglycine + L-Methionine; catalyst: Betaine--homocysteine S-methyltransferase 1 (BHMT); EC 2.1.1.5; in Cytosol
20. S-Adenosylhomocysteine + Water => Adenosine + Homocysteine; in Cytosol

Linked pathways
Sulfate/Sulfite Metabolism (SMP0000041) via Homocysteine; Glycine and Serine Metabolism (SMP0000004) via L-Homoserine; Cysteine Metabolism (SMP0000013) via L-Cysteine

Proteins
S-methyl-5'-thioadenosine phosphorylase (MTAP, Q13126); S-adenosylmethionine synthase isoform type-2 (MAT2A, P31153); Methionine--tRNA ligase, cytoplasmic (MARS1, P56192); Spermidine synthase (SRM, P19623); Cystathionine gamma-lyase (CTH, P32929); Betaine--homocysteine S-methyltransferase 1 (BHMT, Q93088); S-adenosylmethionine decarboxylase proenzyme (AMD1, P17707); L-amino-acid oxidase (IL4I1, Q96RQ9); Cystathionine beta-synthase (CBS, P35520); Serine hydroxymethyltransferase, cytosolic (SHMT1, P34896); DNA (cytosine-5)-methyltransferase 1 (DNMT1, P26358); Methionine adenosyltransferase 2 subunit beta (MAT2B, Q9NZL9); Methylenetetrahydrofolate reductase (MTHFR, P42898); Choline dehydrogenase, mitochondrial (CHDH, Q8NE62); Methionine-R-sulfoxide reductase B3 (MSRB3, Q8IXL7); Methionine-R-sulfoxide reductase B2, mitochondrial (MSRB2, Q9Y3D2)

Metabolites
10-Formyltetrahydrofolate; 2-Ketobutyric acid; 2-Oxo-4-methylthiobutanoic acid; 5'-Methylthioadenosine; 5,10-Methylene-THF; 5-Methyltetrahydrofolic acid; 5-Methylthioribose 1-phosphate; Acceptor; Adenosine; Adenosine monophosphate; Adenosine triphosphate; Ammonia; Carbon dioxide; Choline; Dimethylglycine; Glycine; Homocysteine; Hydrogen peroxide; L-Cystathionine; L-Cysteine; L-Homoserine; L-Methionine; L-Serine; Methionine sulfoxide; NAD; NADH; Oxygen; Phosphate; Putrescine; Pyrophosphate; Reduced acceptor; S-Adenosylhomocysteine; S-Adenosylmethioninamine; S-Adenosylmethionine; Sarcosine; Spermidine; Tetrahydrofolic acid; Water; oxidized thioredoxin; reduced thioredoxin; Betaine

References
PMID 11810299, PMID 11596649, PMID 16779654, PMID 8505317, PMID 9056951, PMID 14702039, PMID 9680386, PMID 8826441, PMID 8940272, PMID 8968737, PMID 8968735, PMID 9013615, PMID 12574942, PMID 1339280, PMID 9790750